RHEA:34635: pentalenolactone D synthase

Enzyme classification: EC 1.14.13.170, pentalenolactone D synthase
Equation: 1-deoxy-11-oxopentalenate + NADPH + O2 + H(+) = pentalenolactone D + NADP(+) + H2O
Participants:
- 1-deoxy-11-oxopentalenate: CHEBI:70780; formula C15H19O3, charge -1; SMILES C[C@@H]1C(=O)C[C@H]2C(C(=O)[O-])=C[C@@H]3CC(C)(C)C[C@]312
- NADPH [NADPH(4−)]: CHEBI:57783; formula C21H26N7O17P3, charge -4; SMILES NC(=O)C1=CN([C@@H]2O[C@H](COP(=O)([O-])OP(=O)([O-])OC[C@H]3O[C@@H](n4cnc5c(N)ncnc54)[C@H](OP(=O)([O-])[O-])[C@@H]3O)[C@@H](O)[C@H]2O)C=CC1
- O2 [dioxygen]: CHEBI:15379; formula O2, charge 0; SMILES O=O
- H(+) [hydron]: CHEBI:15378; formula H, charge 1; SMILES [H+]
- pentalenolactone D [pentalenolactone D(1−)]: CHEBI:70787; formula C15H19O4, charge -1; SMILES C[C@@H]1C(=O)OC[C@H]2C(C(=O)[O-])=C[C@@H]3CC(C)(C)C[C@]312
- NADP(+) [NADP(3−)]: CHEBI:58349; formula C21H25N7O17P3, charge -3; SMILES NC(=O)c1ccc[n+]([C@@H]2O[C@H](COP(=O)([O-])OP(=O)([O-])OC[C@H]3O[C@@H](n4cnc5c(N)ncnc54)[C@H](OP(=O)([O-])[O-])[C@@H]3O)[C@@H](O)[C@H]2O)c1
- H2O [water]: CHEBI:15377; formula H2O, charge 0; SMILES O
Reaction SMILES (left to right): [H][C@@]12CC(=O)[C@@H](C)[C@@]13CC(C)(C)C[C@@]3([H])/C=C\2C(=O)[O-].NC(=O)C1=CN([C@@H]2O[C@H](COP(=O)([O-])OP(=O)([O-])OC[C@H]3O[C@@H](N4C=NC5=C4N=CN=C5N)[C@H](OP(=O)([O-])[O-])[C@@H]3O)[C@@H](O)[C@H]2O)C=CC1.O=O.[H+]>>[H][C@@]12COC(=O)[C@@H](C)[C@@]13CC(C)(C)C[C@@]3([H])/C=C\2C(=O)[O-].NC(=O)C1=CC=C[N+]([C@@H]2O[C@H](COP(=O)([O-])OP(=O)([O-])OC[C@H]3O[C@@H](N4C=NC5=C4N=CN=C5N)[C@H](OP(=O)([O-])[O-])[C@@H]3O)[C@@H](O)[C@H]2O)=C1.[H]O[H]
Status: approved, chemically balanced.
Gene Ontology function: GO:0102285 1-deoxy-11-oxopentalenate oxygenase activity
Cross-references: MetaCyc RXN-12654; KEGG R10154

Enzymes curated in Swiss-Prot (2 proteins, 2 organisms):
- Streptomyces arenae: pntE, Pentalenolactone D synthase (E3VWI7; experimental; PMID:21250661)
- Streptomyces exfoliatus (Streptomyces hydrogenans): penE, Pentalenolactone D synthase (E3VWK3; experimental; PMID:21250661)

Literature: PMID:21250661
